nickel chloride
Channa punctata, Comparative Toxicogenomics Database, MeSH C022838

Interactions in context:
- [Cadmium Chloride co-treated with cupric chloride co-treated with ferrous chloride co-treated with nickel chloride] results in decreased activity of CAT protein (PMID 18586230)
